# Conessine
KEGG compound C06545
Also called: Wrightine

Properties
Formula: C24H40N2
Exact mass: 356.3191
Mol weight: 356.59

Classification
Phytochemical compounds > Alkaloids > Alkaloids derived by amination reactions > Steroid alkaloids

Cross-references
CAS: 546-06-5
PubChem: 8775
KNApSAcK: C00002243
NIKKAJI: J6.427K
